Pathway figure: Schematic representation of the major components of the endosomal pathway and the generation of exosomes
Paper: Challenges and opportunities in exosome research—Perspectives from biology, engineering, and cancer therapy. Xia Li, et al. APL Bioeng. 2019 Mar;3(1):011503. PMC6481742, F1
Possible Homo sapiens genes, matched automatically to the figure's text: CD9, CD63, CD81, EDIL3, TSG101, EGFR, CD24, LRG1
Possible Mus musculus genes, matched automatically to the figure's text: Cd9, Cd63, Cd81, Edil3, Tsg101, Egfr, Lrg1

Caption: (a) Schematic representation of the major components of the endosomal pathway and the generation of exosomes. Components of the biogenic pathway may be redirected for degradation in the lysosome. (b) The contents of exosomes may serve as biomarkers for disease—some of the known ones, along with the standard exosomal biomarkers are categorised here. In addition to proteins, exosomes also contain many species of nucleic acids. The ESCRT machinery is not internalised.
